Alditol (cpd11734) in ModelSEED biochemistry

formula C2H5O2R, charge 0, mass 62.0; SMILES *C(O)CO

Synonyms: Glycitol; Sugar alcohol; a glycitol; a polyalcohol; a polyhydric alcohol; a polyol; a sugar alcohol; glycitol

KEGG C00717; MetaCyc Sugar-alcohols

Formed in:
- Alditol [outside] <=> Alditol [inside] (rxn58628)
Consumed in:
- NAD + Alditol <=> NADH + H+ + Aldose (rxn06252, EC 1.1.1.21)
- NADP + Alditol <=> NADPH + H+ + Aldose (rxn06253, EC 1.1.1.21)
- Alditol + NAD-P-OR-NOP <=> H+ + Aldoses + NADH-P-OR-NOP (rxn40593, EC 1.1.1.21)
- O2 + Alditol <=> H2O2 + Aldoses (rxn41615, EC 1.1.3.41)